The Xanthan Glycosyl Transferase, GumD (GumD) Family (TC 9.B.18)
============================================================

Transporter Classification Database family. Class 9: Incompletely Characterized Transport Systems; subclass 9.B: Putative transport proteins. 9 transport systems.

9.B.18.1.1  The glycosyl transferase, GumD, of 484 aas and 5 or 6 TMSs, involved in xanthan gum polysaccharide synthesis and export (Bianco et al. 2014). The N-terminus consists of a closely packed 4 TMS domain (residues 30 - 140), followed by a hydrophilic domain that includes 1 or 2 additional TMSs. Residues 75 - 275 consist of the NADB_Rossmann or CoA binding_3 domain, while residues 300 to the end consist of the Bacterial Transferase (bac_transf) domain of CDD.
Example: GumD of Xanthomonas campestris [Proteobacteria]
Protein: G0CIY2 - Exopolysaccharide xanthan biosynthesis glycosyltransferase GumD - Xanthomonas campestris pv. raphani 756C - 5 TMS

9.B.18.1.2  Exopolysaccharide biosynthesis polyprenyl glycosylphosphotransferase of 518 aas and 6 TMSs, 4 N-terminal and 2 more centrally located in the large hydrophilic domain.
Example: Glycosyltransferase of Microbacterium laevaniformans [Actinobacteria]
Protein: H8E4X1 - Exopolysaccharide biosynthesis polyprenyl glycosylphosphotransferase - Microbacterium laevaniformans OR221 - 6 TMS

9.B.18.1.3  Putative UDP-N-acetylgalactosamine-undecaprenyl-phosphate N-acetylgalactosaminephosphotransferase of 453 aas and 7 TMSs.
Example: Putative transferase of Pedobacter glucosidilyticus
Protein: WP_052176713 - WP_052176713.1 sugar transferase - Pedobacter glucosidilyticus - 6 TMS

9.B.18.1.4  UDP-Gal:undecaprenolphosphate Gal-1-P transferase WbaP with 376 aas and 5 TMSs in a 4 + 1 arrangement.
Example: WbaP of E. coli
Protein: Q9X4C0 - UDP-Gal::undecaprenolphosphate Gal-1-P transferase WbaP - Escherichia coli - 5 TMS

9.B.18.1.6  Polyisoprenyl-phosphate:hexose-1-P transferase, EpsZ (MXAN_7415), of 494 aas and 5 or 6 TMSs in a 4 or 5 TMS (residues 1 - 150 aas) plus 1 TMS at about residue 310. It is responsible for the initiation of repeat unit synthesis and has galactose-1-P transferase activity (Pérez-Burgos et al. 2020). Its gene is adjacent to the polysaccharide flippase, Wzx (TC# 2.A.66.12.12) and the outer membrane exopolysaccharide exporter (TC# 1.B.18.3.9).
Example: EpsZ of Myxococcus xanthus
Substrates: alpha-D-galactose 1-phosphate
Protein: epsZ (Q1CVQ2) - Bacterial sugar transferase - Myxococcus xanthus (strain DK1622) - 5 TMS - Membrane / Multi-pass membrane protein

9.B.18.2.1  Putative capsular polysaccharide biosynthetic enzyme, WbpM of 626 aas and 4 N-terminal TMSs.
Example: WbpM of Bdellovibrio bacteriovorus
Protein: BD_RS07745 (Q6MMD5) - Nucleotide sugar epimerase/dehydratase - Bdellovibrio bacteriovorus (strain ATCC 15356 / DSM 50701 / NCIB 9529 / HD100) - 4 TMS

9.B.18.2.2  Polysaccharide biosynthesis protein of 640 aas and 4 N-terminal TMSs.
Example: PS biosynthesis protein of Clostridium algidicarnis
Protein: WP_216200341.1 - polysaccharide biosynthesis protein - Clostridium algidicarnis - 5 TMS

9.B.18.2.3  Exopolysaccharide synthesis protein of 626 aas and 5 N-terminal TMSs.
Example: EPS biosynthesis protein of Burkholderia vietnamiensis
Protein: WP_176323877.1 - polysaccharide biosynthesis protein - Burkholderia vietnamiensis - 5 TMS

9.B.18.2.4  dTDP-glucose 4,6-dehydratase 2, RffG, of 355 aas and possibly one N-terminal TMS. It catalyzes the dehydration of dTDP-D-glucose to form dTDP-6-deoxy-D-xylo-4-hexulose via a three-step process involving oxidation, dehydration and reduction (Hegeman et al. 2001). RffG increases the survival rate after exposure of E. coli to acid stress by 4500 times (Yang et al. 2022).
Example: RffG of E. coli
Substrates: dTDP-alpha-D-glucose
Protein: rffG (P27830) - dTDP-glucose 4,6-dehydratase 2 - Escherichia coli (strain K12) - 1 TMS